Organism: Albidiferax ferrireducens (strain ATCC BAA-621 / DSM 15236 / T118) (Rhodoferax ferrireducens)

Member: Cobyric acid synthase, gene cobQ (Rfer_2612), UniProt Q21V75
  Function: Catalyzes amidations at positions B, D, E, and G on adenosylcobyrinic A,C-diamide. NH(2) groups are provided by glutamine, and one molecule of ATP is hydrogenolyzed for each amidation.
  Evidence for the pathway: by sequence model

Sub-pathway: adenosylcobalamin from cob(II)yrinate a,c-diamide
Step 7 of 7: Adenosylcobinamide-GDP ribazoletransferase, gene cobS (Rfer_2610), UniProt Q21V77, EC 2.7.8.26
  alpha-ribazole + adenosylcob(III)inamide-GDP = adenosylcob(III)alamin + GMP + H(+) [RHEA:16049]
  alpha-ribazole 5'-phosphate + adenosylcob(III)inamide-GDP = adenosylcob(III)alamin 5'-phosphate + GMP + H(+) [RHEA:23560]
  Cofactors: Mg(2+)
  Location: Cell inner membrane; Multi-pass membrane protein
  Evidence for the pathway: by sequence model

Pathway: adenosylcobalamin biosynthesis (cofactor biosynthesis) in Albidiferax ferrireducens (strain ATCC BAA-621 / DSM 15236 / T118) (Rhodoferax ferrireducens).
